Hematopoietic stem cell homeostasis enabled by zrsr2 Drer
Organism: Danio rerio
Type: Gene Ontology causal activity model

Activities:
1. activity of zrsr2 [PMID 36142581]
   is causally upstream of or within hematopoietic stem cell homeostasis [PMID 36142581]

2. activity of zrsr2 [PMID 36142581]
   is causally upstream of or within regulation of cartilage development [PMID 36142581]

Gene products: zrsr2